A lipid-related gene of Caenorhabditis elegans (LIPID MAPS Proteome Database).

EC Number: 2.3.1.168
Catalytic Activity: 2-methylpropanoyl-CoA + enzyme N(6)- (dihydrolipoyl)lysine = CoA + enzyme N(6)-(S-(2- methylpropanoyl)dihydrolipoyl)lysine.
Cofactor: Name=(R)-lipoate; Xref=ChEBI:CHEBI:83088; Evidence={ECO:0000250}; Note=Binds 1 lipoyl cofactor covalently. {ECO:0000250};
Function: The branched-chain alpha-keto dehydrogenase complex catalyzes the overall conversion of alpha-keto acids to acyl-CoA and CO(2). It contains multiple copies of three enzymatic components: branched-chain alpha-keto acid decarboxylase (E1), lipoamide acyltransferase (E2) and lipoamide dehydrogenase (E3). Within this complex, the catalytic function of this enzyme is to accept, and to transfer to coenzyme A, acyl groups that are generated by the branched-chain alpha-keto acid decarboxylase component (By similarity). {ECO:0000250}.
Similarity: Belongs to the 2-oxoacid dehydrogenase family. {ECO:0000305}.
Similarity: Contains 1 E3-binding domain. {ECO:0000305}.
Similarity: Contains 1 lipoyl-binding domain. {ECO:0000255 PROSITE-ProRule:PRU01066, ECO:0000305}.
Subcellular Location: Mitochondrion matrix {ECO:0000250}.
KEGG pathways: Metabolic pathways; Valine, leucine and isoleucine degradation
Reactome pathways: Branched-chain amino acid catabolism
GO function: dihydrolipoyllysine-residue (2-methylpropanoyl)transferase activity (IEA)
GO process: fatty acid biosynthetic process (IEA)
GO component: mitochondrion (IEA)
Domains: 2-oxo acid dehydrogenase, lipoyl-binding site; 2-oxoacid dehydrogenase acyltransferase, catalytic domain; Biotin/lipoyl attachment; Chloramphenicol acetyltransferase-like domain; E3-binding domain; Lipoamide Acyltransferase; Single hybrid motif

Together, these records describe ZK669.4, Protein ZK669.4 (Caenorhabditis elegans).